# MAP2K2
Organism: Homo sapiens
Modification: phosphorylation
Protein name: Dual specificity mitogen-activated protein kinase kinase 2

Substrates and sites (the sources may list a subunit or partner of the modifying enzyme):
CASP9: Thr125 [HPRD, KEA, PhosphoSite, SIGNOR, phosphoELM; PMID 12792650, 18669648]
DUSP1: Ser359 [KEA; PMID 10617468]
FOS: Thr325 [KEA; PMID 12972619]; Thr331 [KEA; PMID 12972619]
KRT8: Ser74 [KEA, PhosphoSite; PMID 11781324, 11788583, 15972820, 9211903]; Ser102 [HPRD, PhosphoSite, phosphoELM]
MAP2K2: Ser26 [HPRD, KEA, PhosphoSite; PMID 17192257]; Ser226 [HPRD, KEA, PhosphoSite, phosphoELM; PMID 17192257, 18669648, 20068231]; Thr396 [HPRD, KEA, PhosphoSite, phosphoELM; PMID 16964243, 17322306, 18088087, 18669648, 18691976, 19651622, 20068231, 20166139, 17192257]
MAPK1: Thr185 [BEL-Large-Corpus, HPRD, KEA, NCI-PID, PhosphoNetworks, PhosphoSite, REACH, SIGNOR, Sparser, dbPTM, phosphoELM; PMID 11971971, 1378617, 15935618, 1712480, 17192257, 91184134, 9166761, 10567369, 10746662, 10777511, 10995751, 10998418, 11118451, 11136732, 11319218, 11337027, 11704645, 11948414, 11986622, 12048245, 12082107, 12750173, 12876277, 12920017, 12925710, 12932319, 12952943, 1330321, 1381507, 14743221, 15212693, 15342917, 15466214, 15811950, 15851026, 16135787, 17272394, 17563371, 17569879, 18799465, 19219045, 19541618, 19933846, 21506533, 29175850, 7559390, 7898932, 7992057, 8223433, 8226933, 8248196, 8376945, 9032297, 9148935, 9447970, 9560161, 9694850, 9731057, 9765155, 17081983, 17389395, 18669648, 18691976, 19369195, 19690332]; Tyr187 [NCI-PID, REACH, SIGNOR, Sparser, dbPTM; PMID 10746662, 11118451, 11136732, 11337027, 11704645, 11948414, 11971971, 11986622, 12750173, 12920017, 12932319, 1381507, 15342917, 15466214, 15811950, 15851026, 17272394, 17569879, 18799465, 19219045, 19541618, 19933846, 7559390, 7898932, 8223433, 8376945, 9447970, 9694850, 9731057, 15592455, 15951569, 16094384, 17081983, 17192257, 17389395, 18083107, 18669648, 18691976, 19053285, 19369195, 19494114, 19534553, 19690332]
MAPK3: Thr202 [BEL-Large-Corpus, HPRD, KEA, NCI-PID, PhosphoNetworks, PhosphoSite, SIGNOR, dbPTM, phosphoELM; PMID 17389395, 18669648, 18691976, 19651622, 7687743, 8626767, 11971971, 15466476, 17192257, 93330262, 10746662, 11118451, 11136732, 11704645, 11948414, 11986622, 12750173, 12920017, 12932319, 1381507, 1411546, 15212693, 15342917, 15466214, 15811950, 15851026, 17272394, 17569879, 18799465, 19219045, 19541618, 19933846, 7559390, 7898932, 8223433, 8376945, 9447970, 9694850, 9731057, 17081983, 19369195, 19690332]; Tyr204 [BEL-Large-Corpus, HPRD, KEA, NCI-PID, PhosphoNetworks, PhosphoSite, REACH, SIGNOR, dbPTM, phosphoELM; PMID 15580310, 16497976, 17389395, 18669648, 18691976, 18707149, 19651622, 19901323, 20068231, 11971971, 15466476, 16464493, 17081983, 17192257, 7687743, 7867743, 8626767, 10746662, 11118451, 11136732, 11704645, 11948414, 11986622, 12750173, 12920017, 12932319, 1381507, 1411546, 15212693, 15342917, 15466214, 15811950, 15851026, 17272394, 17569879, 18799465, 19219045, 19541618, 19933846, 26987942, 7559390, 7898932, 8223433, 8376945, 9447970, 9694850, 9731057, 15951569, 18083107, 18983981, 19369195, 19494114, 19534553, 19690332]
SMAD4: Thr277 [KEA; PMID 12801888]
UBTF: Thr117 [KEA; PMID 11741541]; Thr201 [KEA; PMID 11741541]